Equation: (2E,6E)-farnesyl diphosphate = cis-muurola-4(14),5-diene + diphosphate
Left side:
- (2E,6E)-farnesyl diphosphate [2-trans,6-trans-farnesyl diphosphate(3−)]: CHEBI:175763; formula C15H25O7P2, charge -3; SMILES CC(C)=CCC/C(C)=C/CC/C(C)=C/COP(=O)([O-])OP(=O)([O-])[O-]
Right side:
- cis-muurola-4(14),5-diene: CHEBI:61688; formula C15H24, charge 0; SMILES C=C1C=C2[C@@H](CC1)[C@H](C)CC[C@@H]2C(C)C
- diphosphate [diphosphate(3−)]: CHEBI:33019; formula HO7P2, charge -3; SMILES O=P([O-])([O-])OP(=O)([O-])O
Reaction SMILES (left to right): CC(C)=CCC/C(C)=C/CC/C(C)=C/COP(=O)([O-])OP(=O)([O-])[O-]>>[H][C@@]12CCC(=C)/C=C\1[C@@H](C(C)C)CC[C@H]2C.O=P([O-])([O-])OP(=O)([O-])O
Status: approved, chemically balanced.

Enzymes curated in Swiss-Prot (1 proteins, 1 organisms):
- Mentha piperita (Peppermint) (Mentha aquatica x Mentha spicata): (Q5W283; experimental; PMID:16083926)

Literature: PMID:16083926

Enzyme classification: EC 4.2.3.67, cis-muuroladiene synthase
Cross-references: MetaCyc RXN-9963; KEGG R09627
Rhea entry RHEA:29491.
